Reaction: H2O + Vinyl laurate <-> Dodecanoate + Polyvinyl alcohol (SABIO-RK)

Bacillus subtilis: carboxylesterase (EC 3.1.1.1), lipA (O32129). Source: Substrate specificity and kinetic properties of enzymes belonging to the hormone-sensitive lipase family: comparison with non-lipolytic and lipolytic carboxylesterases (PMID 16325466).
  - H2O + Vinyl laurate => Dodecanoate + Polyvinyl alcohol; pH 7, 25 °C; concentration(Vinyl laurate) 0 to 0.0375 M, kcat 145 s^-1, Km(Vinyl laurate) 0.005 M
Cavia porcellus: carboxylesterase (EC 3.1.1.1), PNLIPRP2 (P81139). Source: Substrate specificity and kinetic properties of enzymes belonging to the hormone-sensitive lipase family: comparison with non-lipolytic and lipolytic carboxylesterases (PMID 16325466).
  - Vinyl laurate + H2O => Polyvinyl alcohol + Dodecanoate; tissue pancreas; pH 7, 25 °C; concentration(Vinyl laurate) 0 to 0.0375 M, Km(Vinyl laurate) 0.00125 M, kcat 125 s^-1
Fusarium solani: carboxylesterase (EC 3.1.1.1). Source: Substrate specificity and kinetic properties of enzymes belonging to the hormone-sensitive lipase family: comparison with non-lipolytic and lipolytic carboxylesterases (PMID 16325466).
  - Vinyl laurate + H2O => Dodecanoate + Polyvinyl alcohol; recombinant; pH 7, 25 °C; concentration(Vinyl laurate) 0 to 0.0375 M, kcat 285 s^-1, Km(Vinyl laurate) 0.005 M
Homo sapiens: carboxylesterase (EC 3.1.1.1), PNLIP (P16233). Source: Substrate specificity and kinetic properties of enzymes belonging to the hormone-sensitive lipase family: comparison with non-lipolytic and lipolytic carboxylesterases (PMID 16325466).
  - H2O + Vinyl laurate => Dodecanoate + Polyvinyl alcohol; tissue pancreas; pH 7, 25 °C; concentration(Vinyl laurate) 0 to 0.0375 M, kcat 375 s^-1, Km(Vinyl laurate) 0.004 M
Homo sapiens: carboxylesterase (EC 3.1.1.1), LIPE (Q05469). Source: Substrate specificity and kinetic properties of enzymes belonging to the hormone-sensitive lipase family: comparison with non-lipolytic and lipolytic carboxylesterases (PMID 16325466).
  - Vinyl laurate + H2O => Polyvinyl alcohol + Dodecanoate; recombinant; pH 7, 25 °C; Km(Vinyl laurate) 0.003 M, concentration(Vinyl laurate) 0 to 0.0375 M, kcat 31 s^-1
Rhizomucor miehei: carboxylesterase (EC 3.1.1.1), P19515. Source: Substrate specificity and kinetic properties of enzymes belonging to the hormone-sensitive lipase family: comparison with non-lipolytic and lipolytic carboxylesterases (PMID 16325466).
  - H2O + Vinyl laurate => Polyvinyl alcohol + Dodecanoate; pH 7, 25 °C; Km(Vinyl laurate) 0.002 M, concentration(Vinyl laurate) 0 to 0.0375 M, kcat 5400 s^-1
Thermomyces lanuginosus: carboxylesterase (EC 3.1.1.1), LIP (O59952). Source: Substrate specificity and kinetic properties of enzymes belonging to the hormone-sensitive lipase family: comparison with non-lipolytic and lipolytic carboxylesterases (PMID 16325466).
  - H2O + Vinyl laurate => Dodecanoate + Polyvinyl alcohol; pH 7, 25 °C; kcat 1.2e+04 s^-1, Km(Vinyl laurate) 0.004 M, concentration(Vinyl laurate) 0 to 0.0375 M